Curated chemical-gene interactions, Comparative Toxicogenomics Database
Organism: Equus caballus

The compound analog results in decreased activity of protein:
- MPO (PMID 23291280)

The compound results in decreased activity of protein:
- MPO (PMID 16921870)

Interactions in context:
- [the compound analog co-treated with 2-Hydroxypropyl-beta-cyclodextrin] results in decreased activity of MPO protein (PMID 30342014)

Effects on cell and tissue processes:
- the compound affects NADPH oxidase complex (PMID 24060679)
- the compound results in decreased reactive oxygen species metabolic process, in Neutrophils (PMID 24060679)
- [the compound analog co-treated with 2-Hydroxypropyl-beta-cyclodextrin] inhibits the reaction [Tetradecanoylphorbol Acetate results in increased superoxide anion generation], in Neutrophils (PMID 30342014)
- the compound analog inhibits the reaction [Tetradecanoylphorbol Acetate results in increased superoxide anion generation], in Neutrophils (PMID 30342014)
- the compound inhibits the reaction [Tetradecanoylphorbol Acetate results in increased superoxide anion generation], in Neutrophils (PMID 30342014)

Compound: Curcumin (MeSH D003474)
